Causal activity model. Organism: Mus musculus.

1. activity of Ulk1 [mutant phenotype: PMID 29099309]
   occurs in: forebrain [PMID 29099309]
   is causally upstream of or within axon guidance [mutant phenotype: PMID 29099309]
2. activity of Ulk2 [mutant phenotype: PMID 29099309]
   occurs in: forebrain [PMID 29099309]
   is causally upstream of or within axon guidance [mutant phenotype: PMID 29099309]
3. activity of Ulk1 [genetic interaction: PMID 29099309]
   is causally upstream of or within somatic sensory system development [genetic interaction: PMID 29099309]
4. activity of Ulk1 [genetic interaction: PMID 29099309]
   is causally upstream of or within intracellular protein localization [genetic interaction: PMID 29099309]
5. activity of Ulk2 [genetic interaction: PMID 29099309]
   is causally upstream of or within somatic sensory system development [genetic interaction: PMID 29099309]
6. activity of Ulk2 [genetic interaction: PMID 29099309]
   is causally upstream of or within intracellular protein localization [genetic interaction: PMID 29099309]

Gene products: Ulk1, Ulk2

Model: Ulk1, Ulk2 mouse PMID:29099309